Pathway: protein ubiquitination
Organism: Osphranter rufus (Red kangaroo) (Macropus rufus)

Class: Protein modification

Member: Ubiquitin-activating enzyme E1 Y, gene UBE1Y, UniProt P31255, EC 6.2.1.45
  ATP + ubiquitin + [E1 ubiquitin-activating enzyme]-L-cysteine = AMP + diphosphate + S-ubiquitinyl-[E1 ubiquitin-activating enzyme]-L-cysteine.
  Evidence for the pathway: by similarity
